ATM/NBS1 (ATM_Ser 1981_pho:NBS1__pho)
Signalling relations curated in SPIKE. Organism: Homo sapiens.
Generated from Curie s727

- Complex with members: ATM, NBN
- Downstream: ATM/NBS1 activates (+) CHEK2. Notes by CellDesigner

Phosphorylation initiated by E2F1.
PMID: 15024084
E2F1 stimulates ATM to phosphorylate p53 (and Chk2)
PMID: 15140942
(ref REACTOME)
PMID: 12773400
PMID: 10973490
CDTYPE:STATE_TRANSITIONGenerated from Curie catalysis re130_c_s727 and reaction () [Rogoff 2004, PMID 15024084] [Calzone 2008, PMID 18319725] [Foray N 2003, PMID 12773400] [Powers 2004, PMID 15140942] [Matsuoka 2000, PMID 10973490]
- Downstream: ATM/NBS1 activates (+) TP53. PMID: 15024084ATM phosphorylates p53 in case of DNA double-strand breaks.ATR phosphorylates p53 in case of other types of DNA damages.PMID: 15140942E2F1 stimulates ATM to phosphorylate p53 (and Chk2)PMID: 15140942(ref REACTOME)PMID: 9843217PMID: 9733515PMID: 9733514 Generated from Curie catalysis re132_c_s727 and reaction () [Khanna 1998, PMID 9843217] [Calzone 2008, PMID 18319725] [Banin 1998, PMID 9733514] [Canman 1998, PMID 9733515]